Complex: NRP1-RFTN1 complex
Species: Homo sapiens
Database: CORUM
Description: Raftlin (RFTN1) is a poorly characterized membrane protein that has been shown to play a part in lymphocyte signaling (PMID: 19414744). Raftlin is present in endothelial cells as a precomplex with NRP1 independent of stimulation by VEGF. It stabilizes NRP1 at the cell surface by anchoring it to lipid rafts. These NRP1-RFTN1 complexes then capture VEGF-activated VEGFR2 and block the release of VEGFR2 from rafts, inhibiting its subsequent endocytosis (PMID: 32274611).
Functions: cellular response to vascular endothelial growth factor stimulus; regulation of angiogenesis; regulation of vesicle-mediated transport
Cell line: HUVECs, stimulated with VEGF
Purification: coimmunoprecipitation
Reference: PMID 32274611

Subunits (2):
- NRP1 (neuropilin 1): Neuropilin-1
- RFTN1 (raftlin, lipid raft linker 1): Raftlin
